Pathway: L-leucine biosynthesis
Organism: Escherichia coli O7:K1 (strain IAI39 / ExPEC)

Class: Amino-acid biosynthesis

Sub-pathway: L-leucine from 3-methyl-2-oxobutanoate
Step 1 of 4: 2-isopropylmalate synthase, gene leuA (ECIAI39_0079), UniProt B7NHI2, EC 2.3.3.13
  3-methyl-2-oxobutanoate + acetyl-CoA + H2O = (2S)-2-isopropylmalate + CoA + H(+) [RHEA:21524]
  Cofactors: Mn(2+)
  Location: Cytoplasm
  Function: Catalyzes the condensation of the acetyl group of acetyl-CoA with 3-methyl-2-oxobutanoate (2-ketoisovalerate) to form 3-carboxy-3-hydroxy-4-methylpentanoate (2-isopropylmalate).
  Evidence for the pathway: by sequence model
Step 2 of 4: 3-isopropylmalate dehydratase large subunit, gene leuC (ECIAI39_0077), UniProt B7NHI0, EC 4.2.1.33
  (2R,3S)-3-isopropylmalate = (2S)-2-isopropylmalate [RHEA:32287]
  Cofactors: [4Fe-4S] cluster
  Function: Catalyzes the isomerization between 2-isopropylmalate and 3-isopropylmalate, via the formation of 2-isopropylmaleate.
  Evidence for the pathway: by sequence model
Step 2 of 4: 3-isopropylmalate dehydratase small subunit, gene leuD (ECIAI39_0076), UniProt B7NHH9, EC 4.2.1.33
  (2R,3S)-3-isopropylmalate = (2S)-2-isopropylmalate [RHEA:32287]
  Function: Catalyzes the isomerization between 2-isopropylmalate and 3-isopropylmalate, via the formation of 2-isopropylmaleate.
  Evidence for the pathway: by sequence model
